Pathway figure: Simplified model showing ethylene–dependent and low temperature–modulated ripening pathways in kiwifruit
Paper: Comparative transcriptome analysis reveals distinct ethylene–independent regulation of ripening in response to low temperature in kiwifruit. William O. Asiche, et al. BMC Plant Biol. 2018;18:47. PMC5863462, Fig. 10
Candidate Homo sapiens genes, from OCR of the figure and alias matching: ADH5, ADH4, SERPINA1, CALCR, ADHFE1, ACSL1, ACO2, ADH6, ADH1C, ADH1A, ACACA, ADH7, ACACB, ADH1B

Caption: A simplified model showing ethylene–dependent and low temperature–modulated ripening pathways in kiwifruit. In ethylene–dependent ripening pathway, ethylene exclusively regulates the expression of specific genes (orange) as well as common genes (green). The expression of these ethylene–induced genes can be suppressed by 1–MCP application. Equally, low temperature regulates the expression of specific genes (blue) as well as common genes (green). Induction of these genes by low temperature is not suppressed by 1–MCP application, implying that they are independent of ethylene. Ripening–related gene classes are represented as rectangle (ethylene biosynthesis–related genes), oval (cell wall modification–related genes), wavy (carbohydrate metabolism–related genes), diamond (flavor–related genes), and pentagon (Gibberellin–2–oxidase genes)
